Pathway figure: ncRNAs act as effectors and modulators of the HIF transcriptional pathway
Paper: Hypoxic regulation of the noncoding genome and NEAT1. Hani Choudhry, et al. Brief Funct Genomics. 2016 May;15(3):174-185. PMC4880005, F4
Candidate Homo sapiens genes, from OCR of the figure and alias matching: ARNT, ARNT2, EPAS1, HIF3A, HIF1A, AGO2

Caption: ncRNAs act as effectors and modulators of the HIF transcriptional pathway. In addition to directly transactivating mRNAs expression, HIF also induces the expression of miRNAs, lncRNAs and antisense sRNAs. These can in turn affect the expression of mRNAs or feedback on the HIF pathway itself. Hypoxia might also directly alter miRNA levels through hydroxylation of Ago2 or protein synthesis through the inhibition of tRNAs.
